A KEGG ortholog group

[Pathways]
* Polycomb repressive complex (map03083)

[Functional classification]
* KEGG Orthology (KO) > Brite Hierarchies > Protein families: genetic information processing > Ubiquitin system
* KEGG Orthology (KO) > Brite Hierarchies > Protein families: genetic information processing > Chromosome and associated proteins
* Ubiquitin system > Ubiquitin ligases (E3) > UBL E3 ligases
* Chromosome and associated proteins > Eukaryotic type > Histone modification proteins > Polycomb repressive complex (PRC) and associated proteins > Canonical PRC1 (PRC1.2/1.4)

Name of this ortholog: E3 SUMO-protein ligase CBX4
KEGG ortholog K11452
Symbol: CBX4, PC2
EC: 2.3.2.-

[Genes in model organisms]
* Homo sapiens (human): CBX4
* Mus musculus (house mouse): Cbx4
* Rattus norvegicus (rat): Cbx4
* Danio rerio (zebrafish): cbx4

[Cross-references]
* GO: 0019789

[References]
* Vandamme J et al. Interaction proteomics analysis of polycomb proteins defines distinct PRC1 complexes in mammalian cells. Mol Cell Proteomics 10:M110.002642 (2011) doi:10.1074/mcp.M110.002642
